sodium metabisulfite
Rattus norvegicus, Comparative Toxicogenomics Database, MeSH C005200

Sodium metabisulfite results in increased expression of protein:
- Abcc9, Kcnj11, Kcnj8, Kcnma1, Kcnmb1 (PMID 25463229)
- Ddit3, Hspa5 (PMID 25486021)
- Scn1a (PMID 29188487)

Sodium metabisulfite results in increased expression of mRNA:
- Abcc9, Kcnj11, Kcnj8, Kcnma1, Kcnmb1 (PMID 25463229)

Sodium metabisulfite results in increased activity of protein:
- Casp3, Casp8, Casp9, Xdh (PMID 25486021)

Sodium metabisulfite results in decreased expression of mRNA:
- Cacna1c, Cacna1d (PMID 25463229)

Sodium metabisulfite results in decreased expression of protein:
- Cacna1c, Cacna1d (PMID 25463229)

Sodium metabisulfite results in increased phosphorylation of protein:
- Rela (PMID 25486021)

Interactions in context:
- GHRL protein inhibits the reaction [sodium metabisulfite results in increased activity of CASP3 protein] (PMID 25486021)
- GHRL protein inhibits the reaction [sodium metabisulfite results in increased activity of CASP8 protein] (PMID 25486021)
- GHRL protein inhibits the reaction [sodium metabisulfite results in increased activity of CASP9 protein] (PMID 25486021)
- GHRL protein inhibits the reaction [sodium metabisulfite results in increased activity of XDH protein] (PMID 25486021)
